MAFK (MAF bZIP transcription factor K)
Homo sapiens, TRRUST v2

Content: regulatory links found by sentence-based text mining and checked by hand

Targets, direction not stated (1):
- NQO1 (NAD(P)H quinone dehydrogenase 1): PMID 11013233
